Organism: Prochlorococcus marinus (strain NATL2A)

Member: Bifunctional protein GlmU, gene glmU (PMN2A_0047), UniProt Q46LT9, EC 2.7.7.23, 2.3.1.157
  alpha-D-glucosamine 1-phosphate + acetyl-CoA = N-acetyl-alpha-D-glucosamine 1-phosphate + CoA + H(+) [RHEA:13725]
  N-acetyl-alpha-D-glucosamine 1-phosphate + UTP + H(+) = UDP-N-acetyl-alpha-D-glucosamine + diphosphate [RHEA:13509]
  Cofactors: Mg(2+)
  Location: Cytoplasm
  Function: Catalyzes the last two sequential reactions in the de novo biosynthetic pathway for UDP-N-acetylglucosamine (UDP-GlcNAc). The C-terminal domain catalyzes the transfer of acetyl group from acetyl coenzyme A to glucosamine-1-phosphate (GlcN-1-P) to produce N-acetylglucosamine-1-phosphate (GlcNAc-1-P), which is converted into UDP-GlcNAc by the transfer of uridine 5-monophosphate (from uridine 5-triphosphate), a reaction catalyzed by the N-terminal domain.
  Evidence for the pathway: by sequence model
Member: UDP-3-O-acylglucosamine N-acyltransferase, gene lpxD (PMN2A_0195), UniProt Q46LE1, EC 2.3.1.191
  a UDP-3-O-[(3R)-3-hydroxyacyl]-alpha-D-glucosamine + a (3R)-hydroxyacyl-[ACP] = a UDP-2-N,3-O-bis[(3R)-3-hydroxyacyl]-alpha-D-glucosamine + holo-[ACP] + H(+) [RHEA:53836]
  Evidence for the pathway: by sequence model

Pathway: LPS lipid A biosynthesis (bacterial outer membrane biogenesis) in Prochlorococcus marinus (strain NATL2A).
